Organism: Aeromonas salmonicida subsp. salmonicida A449
Source: RegPrecise 3
Regulator type: Transcription factor
Regulation mode: repressor
Size: 4 genes in 3 operons
Method: comparative genomics reconstruction; positions are relative to the first gene's start codon

Regulated operons:
Operon rpmE-rpmJ
  Site: TAATTGTTATAAGATAACATATC at -42 (score 6.4)
  rpmE (ASA_2374): LSU ribosomal protein L31p
  rpmJ (ASA_2375): 50S ribosomal protein L36
Operon znuA
  Site: TGAGAGTTATAATATAACAGCAG at 26 (score 6.2)
  znuA (ASA_0558): Zinc ABC transporter, periplasmic-binding protein ZnuA
Operon znuC
  Site: AGTGTGTGATAATATAACAAACC at -74 (score 6.5)
  znuC (ASA_0557): Zinc ABC transporter, ATP-binding protein ZnuC

Regulon: Zur regulon
Biological process: Zinc homeostasis
Effector: Zinc ion, (Zn2+)
Regulator family: FUR
Regulator locus tag: ASA_3640
Regulog: Zur - Psychromonadaceae/Aeromonadales
